Relations of Homo sapiens DCLRE1A in Comparative Toxicogenomics Database, through Pathway Commons
Pathway Commons computed the links between genes from records about chemicals. Many just mean that two genes share a chemical or a treatment in the cited papers.

DCLRE1A is affected by (-)-epigallocatechin 3-gallate [PMID 22079256]; CGP 52608 [PMID 28238834]; Enterolactone [PMID 19167446]; FR900359 [PMID 37730182]; Resveratrol [PMID 19167446]; aristolochic acid A [PMID 33212167]; caffeine [PMID 35688186]; cisplatin [PMID 27594783]; copper(II) sulfate [PMID 19549813]; coumestrol [PMID 19167446]; cyclosporin A [PMID 25562108, 27989131]; dicrotophos [PMID 28302478]; hydrogen peroxide [PMID 20044591]; irinotecan [PMID 15956246]; perfluorooctane-1-sulfonic acid [PMID 27153767]; potassium chromate [PMID 22079256]; urethane [PMID 28818685]; valproic acid [PMID 29154799].
DCLRE1A is in a complex with RORA.